Genetic Insights into Pulmonary Arterial Hypertension. Application of Whole-Exome Sequencing to the Study of Pathogenic Mechanisms.
Genetic Insights into Pulmonary Arterial Hypertension. Application of Whole-Exome Sequencing to the Study of Pathogenic Mechanisms. Haiyang Tang, et al. Am J Respir Crit Care Med. 2016 Aug 15;194(4):393-397. PMC5003333, Figure 1

Proposed mechanisms by which the genes associated with pulmonary arterial hypertension (PAH; based on emerging genetic sequencing studies) and the Wnt signaling cascade (based on the current study by Hemnes and colleagues) functionally interact with the Ca2+signaling pathway to cause pulmonary arterial smooth muscle cell (PASMC) contraction and pulmonary vasoconstriction, PASMC proliferation/migration and pulmonary vascular wall thickening, and inhibition of PASMC apoptosis resulting in pulmonary vascular remodeling (). On the basis of case–control studies, the current work by Hemnes and colleagues has found Wnt pathway and smooth muscle contraction pathway variants to be significantly overrepresented in PAH and in vasodilator-responsive PAH, respectively (). Activation of Wnt signaling has been shown to induce Ca2+ release from the sarcoplasmic (SR) or endoplasmic (ER) reticulum by inositol 1,4,5-trisphosphate (IP3)-mediated activation of IP3 receptor, a Ca2+ release channel expressed in the ER/SR membrane. The Wnt-mediated Ca2+ mobilization from the SR/ER to the cytosol causes Ca2+ store depletion that subsequently opens the store-operated Ca2+ channels (SOC), formed by Orai1/2 and TRPC6 channel subunits, to induce store-operated Ca2+ entry (SOCE). Mutations in genes encoding KCNK3, a two-pore domain K+ channel, and KCNA5, a voltage-gated K+ channel, may lead to transcriptional down-regulation and/or functional inhibition of KCNK3 and KCNA5, causing membrane depolarization that opens voltage-dependent Ca2+ channels (VDCC) and induces voltage-dependent Ca2+ entry. Furthermore, up-regulated Notch3 and enhanced Notch signaling have been demonstrated to functionally activate receptor-operated Ca2+ channels (ROC) and induce receptor-operated Ca2+ entry (ROCE) via Notch intracellular domain (NICD) or other unknown mechanisms (). Caveolin-1 (CAV1) has been shown to inhibit various K+ channels, cause membrane depolarization, and induce Ca2+ influx through VDCC. The increased cytosolic Ca2+ concentration ([Ca2+]cyt) causes PASMC contraction, leading to pulmonary vasoconstriction, and stimulates PASMC migration and proliferation, leading to pulmonary vascular remodeling (or concentric pulmonary arterial wall thickening). Bone morphogenetic protein (BMP)/bone morphogenetic protein receptor type 2 (BMPR2)/Smad signaling has been demonstrated to induce PASMC apoptosis and inhibit PASMC and pulmonary arterial endothelial cell (PAEC) proliferation (, ). Mutations in the BMPR2 gene identified in patients with idiopathic and heritable PAH result in the inhibition of PASMC apoptosis and enhancement of PASMC/PAEC proliferation, contributing to the development and progression of pulmonary vascular remodeling. Calmodulin (CaM) is a Ca2+-sensitive protein that physically interacts with Smad and induces Ca2+-dependent inhibition of transforming growth factor β/activin signaling (, ); this suggests that elevated [Ca2+]cyt and activated CaM can lead to inhibition of BMP/BMPR2/Smad signaling, and ultimately to inhibited PASMC apoptosis and enhanced PASMC proliferation. DSH = dishevelled; ENG = endoglin; LRP = low-density lipoprotein receptor–related protein; Smad = mothers against decapentaplegic homologs.

Automatic matches of the figure's words to Homo sapiens gene names (unchecked): NOTCH3, ENG, KCNK3, SMAD4
